FXYD1 (FXYD domain containing ion transport regulator 1)
Canis lupus familiaris, PhosphoSitePlus regulatory sites

Protein type: Cell surface; Channel, misc.; Membrane protein, integral
UniProt: P56513

Modified sites with a known effect (2):
- S83 phosphorylation: EEGTFRSsIRRLSTR | function: activity, induced | note: increases Na(+) affinity of ATP1A1/B1 | PMID 17991751
- S88 phosphorylation: RSSIRRLsTRRR___ | function: activity, induced | note: increases Na(+) affinity of ATP1A1/B1; regulation of cardiac contractility | PMID 15653756; 17991751
